Virus-induced endoplasmic reticulum (ER) stress and the consequent downregulation of the stimulator of interferon genes (STING) pathway in acute exacerbation of idiopathic pulmonary fibrosis (AE-IPF)
Stimulator of Interferon Genes Deficiency in Acute Exacerbation of Idiopathic Pulmonary Fibrosis. Hui Qiu, et al. Front Immunol. 2017;8:1756. PMC5732537, F8

Schematic diagram of virus-induced endoplasmic reticulum (ER) stress and the consequent downregulation of the stimulator of interferon genes (STING) pathway in acute exacerbation of idiopathic pulmonary fibrosis (AE-IPF). In normal condition, herpes simplex virus type 1 (HSV-1) infection activates the cytosolic DNA sensor, cyclic GMP-AMP synthase (cGAS), which then generates cGAMP. cGAMP binds STING and activates the downstream signaling pathways. TANK-binding kinase 1 (TBK1) is subsequently recruited to phosphorylate IFN regulatory factor 3 (IRF3), leading to type I interferons expression. In AE-IPF, severe viral infection activates ER stress and unfolded protein response (UPR), which then promotes STING degradation via stimulating RNF5. ER stress induces apoptosis, which further decreases STING production and downregulates type I interferons.

Automatic matches of the figure's words to Homo sapiens gene names (unchecked): ATF6, CGAS, RNF5, TBK1, IRF3
